Organism: Escherichia coli K-12 MG1655
Source: EcoCyc 27.1

Steps:
1. 5-phospho-α-D-ribose 1-diphosphate + L-glutamine + H2O => 5-phospho-β-D-ribosylamine + diphosphate + L-glutamate (EC 2.4.2.14)
   enzyme: amidophosphoribosyltransferase, encoded by purF (b2312); cofactors: Mg2+; activated by GTP, GDP; inhibited by p-mercuribenzoate, 6-diazo-5-oxonorleucine, GMP (allosteric), ppGpp (competitive), feruloyl amide (competitive), GDP, AMP (competitive), IMP, iodoacetamide, L-2-amino-4-oxo-5-chloropentanoate, GMP (competitive), ppApp, ADP, XMP, AMP (allosteric); Km ammonia 8800 µM, 5-phospho-α-D-ribose 1-diphosphate 53 µM, L-glutamine 2100 µM, 5-phospho-α-D-ribose 1-diphosphate 67 µM, L-glutamine 1700 µM; evidence: experimental, PMID 372191, 7037784, 7683680, 8120039, 7532005, 7542237, 8663035, 10593947, 10713115, 26070680, 31695193, 30559427. Note: This reaction is composed of two half-reactions involving the hydrolysis of glutamine to produce glutamate and ammonia, and the amination of 5-phospho-α-D-ribose 1-diphosphate (PRPP) to produce 5-phospho-β-D-ribosyl-amine (PRA) and diphosphate.  The glutamine and ammonia-dependent activities are subject to end-product inhibiton by AMP and GMP. Inhibition was competitive with respect to PRPP, but only GMP showed cooperativity for PRPP binding. GMP was more effective as an inhibitor than AMP. When used in combination, AMP and GMP acted synergystically. The glutamine-dependent activity was oxygen-sensitive and was also inactivated by p-mercuribenzoate and iodoacetamide [PMID 372191].  The glutamine-dependent activity showed pH optima of 6.6-7.7 in phosphate buffer and 7.8-8.6 in Tris buffer. The pH optimum of 8.5 for the ammonia-dependent activity indicated that ammonia, rather than ammonium, is the substrate for PRA synthesis [PMID 372191].
2. ATP + 5-phospho-β-D-ribosylamine + glycine => H+ + ADP + phosphate + N1-(5-phospho-β-D-ribosyl)glycinamide (EC 6.3.4.13)
   enzyme: phosphoribosylamine—glycine ligase, encoded by purD (b4005); inhibited by 5-phospho-β-D-ribosylamine (competitive), β-alanine (competitive), AMP-PCP (competitive); Km ADP 6.4 µM, phosphate 0.54 µM, N1-(5-phospho-β-D-ribosyl)glycinamide 30 µM, glycine 270 µM, 5-phospho-β-D-ribosylamine 70 µM, ATP 170 µM; evidence: experimental, PMID 2182115. Note: Enzyme activity was determined using coupled assays. In the forward direction pyruvate kinase and lactate dehydrogenase were used, and in the reverse direction hexokinase and glucose-6-phosphate dehydrogenase were used in the coupled assays. The enzyme was highly specific for glycine [PMID 2182115].  The Km values shown for ATP and ADP are for MgATP and MgADP, respectively [PMID 2182115].
3. an N10-formyl-tetrahydrofolate + N1-(5-phospho-β-D-ribosyl)glycinamide <=> a tetrahydrofolate-glutamate + N2-formyl-N1-(5-phospho-β-D-ribosyl)glycinamide + H+ (EC 2.1.2.2)
   enzyme: phosphoribosylglycinamide formyltransferase 1, encoded by purN (b2500); inhibited by N10-(bromoacetyl)-5,8-dideazafolate, β-thiogardideazafolate, N10-formyl-2,4-diaminodideazafolate; Km N1-(5-phospho-β-D-ribosyl)glycinamide 12.2 µM, an N10-formyl-tetrahydrofolate 84.8 µM; kcat N1-(5-phospho-β-D-ribosyl)glycinamide 133 /s; evidence: experimental, PMID 10433709, 2185839, 9628739. Note: The enzyme was assayed using either the natural cofactor, or N10-formyl-5,8-dideazafolate [PMID 2185839].  The kcat in the forward direction is substantially higher than in the reverse direction [PMID 9628739].
4. ATP + N2-formyl-N1-(5-phospho-β-D-ribosyl)glycinamide + L-glutamine + H2O => H+ + ADP + phosphate + 2-(formamido)-N1-(5-phospho-β-D-ribosyl)acetamidine + L-glutamate (EC 6.3.5.3)
   enzyme: phosphoribosylformylglycinamide synthetase, encoded by purL (b2557); cofactors: Mg2+; evidence: experimental, PMID 2659070. Note: The enzyme can utilize ammonia in place of glutamine as nitrogen donor, similar to other amidotransferases. However the Km for ammonium chloride was 1.0 M at pH 8.0 and the Vmax was 2% of the Vmax for the glutamine reaction [PMID 2659070].  Glutamate was found to be a competitive inhibitor with respect to glutamine, and noncompetitive with 5'-phosphoribosyl-N-formylglycineamide (FGAR) and MgATP [PMID 2659070].
5. ATP + 2-(formamido)-N1-(5-phospho-β-D-ribosyl)acetamidine => H+ + ADP + phosphate + 5-amino-1-(5-phospho-β-D-ribosyl)imidazole (EC 6.3.3.1)
   enzyme: phosphoribosylformylglycinamide cyclo-ligase, encoded by purM (b2499); cofactors: K+, Mg2+; inhibited by 5-amino-1-(5-phospho-β-D-ribosyl)imidazole, phosphate, ADP (competitive), ADP; Km ATP 73 µM, ATP 65 µM, 2-(formamido)-N1-(5-phospho-β-D-ribosyl)acetamidine 27 µM; evidence: experimental, PMID 3530323. Note: The Km for ATP shown here is for MgATP [PMID 3530323].

Genes (5): purF, purD, purN, purL, purM

This is the pathway 5-aminoimidazole ribonucleotide biosynthesis I

Identifier: PWY-6121
Pathway class: 5-Aminoimidazole Ribonucleotide Biosynthesis
Part of: superpathway of 5-aminoimidazole ribonucleotide biosynthesis
Linked pathways: 5-phospho-α-D-ribose 1-diphosphate -> PRPP biosynthesis; 5-amino-1-(5-phospho-β-D-ribosyl)imidazole -> inosine-5'-phosphate biosynthesis I -> superpathway of purine nucleotides de novo biosynthesis II -> superpathway of thiamine diphosphate biosynthesis I
Evidence: experimental

Summary:
General Background

In E. coli 5-amino-1-(5-phospho-D-ribosyl)imidazole (AIR) is a key intermediate in the de novo biosynthesis of purine nucleotides and of thiamin. It is synthesized from 5-phospho-α-D-ribose 1-diphosphate (PRPP) in 5 steps, catalyzed by the enzymes amidophosphoribosyltransferase, phosphoribosylamine-glycine ligase, phosphoribosylglycinamide formyltransferase 1 (or phosphoribosylglycinamide formyltransferase 2), phosphoribosylformylglycinamide synthetase and phosphoribosylformylglycinamide cyclo-ligase.

De novo biosynthesis of purines starts with the synthesis of IMP which can be converted to all other purines. In E. coli IMP is synthesized in a total of 11 enzymatic reactions in which the purine ring is formed by stepwise addition of small molecules to PRPP. The first five reactions are shown in this pathway and in pathway 5-aminoimidazole ribonucleotide biosynthesis II. These two pathways illustrate the alternative use of two phosphoribosylglycinamide formyltransferases encoded by purN and purT. The last six reactions are shown in pathway inosine-5'-phosphate biosynthesis I.

In bacteria, genetic studies have indicated that the majority of de novo purine biosynthetic genes are unlinked, but may act as a single unit of regulation controlled by the PurR repressor protein. The purine biosynthetic pathway is also regulated by the products GMP and AMP which allosterically inhibit the first enzyme of the pathway amidophosphoribosyltransferase (PurF).

About This Pathway

In this variant of the pathway, found in E. coli, the third step is catalyzed by phosphoribosylglycinamide formyltransferase 1. E. coli also has phosphoribosylglycinamide formyltransferase 2 (see pathway 5-aminoimidazole ribonucleotide biosynthesis II), and both enzymes are used, as can be seen in pathway superpathway of 5-aminoimidazole ribonucleotide biosynthesis.

Unlike phosphoribosylglycinamide formyltransferase 1, which utilizes 10-formyl-tetrahydrofolate as the formyl donor, phosphoribosylglycinamide formyltransferase 2 utilizes formate. The two different enzymes share little homology.

Review: Jensen, K.F., G. Dandanell, B. Hove-Jensen, and M. Willemoes (2008) "Nucleotides, Nucleosides and Nucleobases" EcoSal 3.6.2
